Organism: Homo sapiens
Source: DisGeNet, disease

Members (4):
EDN3, EDNRB, PAX3, SOX10

Category: Waardenburg Syndrome